Organism: Pseudomonas aeruginosa LESB58
EC: 2.2.1.7
Copies in the complex: 2

## Function
Catalyzes the acyloin condensation reaction between C atoms 2 and 3 of pyruvate and glyceraldehyde 3-phosphate to yield 1-deoxy-D-xylulose-5-phosphate (DXP).

## Reactions catalysed
D-Glyceraldehyde 3-phosphate + Hydrogen Ion => Carbon dioxide + 1-Deoxy-D-xylulose 5-phosphate

Enzyme or complex: 1-deoxyxylulose-5-phosphate synthase (1-deoxy-D-xylulose-5-phosphate synthase, dxs, UniProt B7V7R4)